triaquaoxohexakis(propionato)trichromium(III)
Rattus norvegicus, Comparative Toxicogenomics Database, MeSH C403535

Triaquaoxohexakis(propionato)trichromium(III) results in decreased expression of protein:
- Ins1 (PMID 12203022)
